Phenylpropanoid metabolism in Ruta graveolens (Common rue)

Class: Phenylpropanoid metabolism

Member: Bi-functional coumaroyl CoA and feruloyl CoA ortho-hydroxylase Diox1, gene DIOX1, UniProt A0A023GS28, EC 1.14.11.61, 1.14.11.62
  (E)-4-coumaroyl-CoA + 2-oxoglutarate + O2 = (E)-2,4-dihydroxycinnamoyl-CoA + succinate + CO2 [RHEA:57868]
  (E)-feruloyl-CoA + 2-oxoglutarate + O2 = (E)-6-hydroxyferuloyl-CoA + succinate + CO2 [RHEA:57856]
  Cofactors: L-ascorbate, Fe(2+)
  Evidence for the pathway: by similarity
Member: Bi-functional coumaroyl CoA and feruloyl CoA ortho-hydroxylase Diox2, gene DIOX2, UniProt A0A023GS29, EC 1.14.11.61, 1.14.11.62
  (E)-4-coumaroyl-CoA + 2-oxoglutarate + O2 = (E)-2,4-dihydroxycinnamoyl-CoA + succinate + CO2 [RHEA:57868]
  (E)-feruloyl-CoA + 2-oxoglutarate + O2 = (E)-6-hydroxyferuloyl-CoA + succinate + CO2 [RHEA:57856]
  Cofactors: L-ascorbate, Fe(2+)
  Evidence for the pathway: by similarity
Member: Bi-functional coumaroyl CoA and feruloyl CoA ortho-hydroxylase Diox4, gene DIOX4, UniProt W5QJZ5, EC 1.14.11.61, 1.14.11.62
  (E)-4-coumaroyl-CoA + 2-oxoglutarate + O2 = (E)-2,4-dihydroxycinnamoyl-CoA + succinate + CO2 [RHEA:57868] PMID:22168819
  (E)-feruloyl-CoA + 2-oxoglutarate + O2 = (E)-6-hydroxyferuloyl-CoA + succinate + CO2 [RHEA:57856] PMID:22168819
  Cofactors: L-ascorbate, Fe(2+)
  Regulation: Repressed by the competitive inhibitor psoralen, but not by umbelliferone, xanthotoxin, bergapten and isopimpinellin.
  Evidence for the pathway: experimental (PMID:22168819)
